N-Glycan biosynthesis (part 1 of 2)
Source: KEGG, through Pathway Commons. Organism: Homo sapiens.
Linked maps: Fructose and mannose metabolism; Glycosaminoglycan biosynthesis - keratan sulfate; Glycosylphosphatidylinositol(GPI)-anchor biosynthesis; Other glycan degradation; Terpenoid backbone biosynthesis; Various types of N-glycan biosynthesis
Genes (30): ALG1, ALG10, ALG11, ALG12, ALG13, ALG14, ALG2, ALG3, ALG5, ALG6, ALG8, ALG9, B4GALT3, DAD1, DOLK, DOLPP1, DPAGT1, FUT8, GANAB, MAN1B1, MAN2A2, MGAT1, MGAT2, MGAT3, MGAT4B, MGAT4C, MGAT5, MOGS, ST6GAL1, STT3B
Small molecules (58): (2,3,3-trimethyl-5-oxocyclopent-3-enyl)acetyl-CoA; (3S)-citryl-CoA; (alpha-D-mannosyl)4-beta-D-mannosyldiacetylchitobiosyldiphosphodolichol; 13,14-dihydro-15-oxo-prostaglandin E2; 7-N,N-Dimethylamino-1,2,3,4,5-pentathiocyclooctane; 7-methylguanosine 5'-phosphate(1+); CDP; CMP; CMP-N-acetyl-beta-neuraminic acid; CTP; G00006; G00007; G00008; G00015; G10595; G10596; G10597; G10599; GDP-L-fucose; GDP-alpha-D-mannose; Glucose; Mannose; N(4)-\{N-acetyl-beta-D-glucosaminyl-(1->2)-alpha-D-mannosyl-(1->3)-[N-acetyl-beta-D-glucosaminyl-(1->2)-alpha-D-mannosyl-(1->6)]-beta-D-mannosyl-(1->4)-N-acetyl-beta-D-glucosaminyl-(1->4)-[alpha-L-fucosyl-(1->6)]-N-acetyl-beta-D-glucosaminyl\}-L-asparagine; N(4)-\{beta-D-GlcNAc-(1->2)-[beta-D-GlcNAc-(1->4)]-alpha-D-Man-(1->3)-[beta-D-GlcNAc-(1->2)-[beta-D-GlcNAc-(1->4)]-[beta-D-GlcNAc-(1->6)]-alpha-D-Man-(1->6)]-beta-D-Man-(1->4)-beta-D-GlcNAc-(1->4)-beta-D-GlcNAc\}-L-Asn residue; N(4)-\{beta-D-GlcNAc-(1->2)-[beta-D-GlcNAc-(1->4)]-alpha-D-Man-(1->3)-[beta-D-GlcNAc-(1->2)-[beta-D-GlcNAc-(1->6)]-alpha-D-Man-(1->6)]-beta-D-Man-(1->4)-beta-D-GlcNAc-(1->4)-beta-D-GlcNAc\}-L-Asn residue; N(4)-\{beta-D-GlcNAc-(1->2)-[beta-D-GlcNAc-(1->4)]-alpha-D-Man-(1->3)-[beta-D-GlcNAc-(1->2)-alpha-D-Man-(1->6)]-beta-D-Man-(1->4)-beta-D-GlcNAc-(1->4)-beta-D-GlcNAc\}-L-Asn residue; N(4)-\{beta-D-GlcNAc-(1->2)-alpha-D-Man-(1->3)-[alpha-D-Man-(1->3)-[alpha-D-Man-(1->6)]-alpha-D-Man-(1->6)]-beta-D-Man-(1->4)-beta-D-GlcNAc-(1->4)-beta-D-GlcNAc\}-Asn residue; N(4)-\{beta-D-GlcNAc-(1->2)-alpha-D-Man-(1->3)-[alpha-D-Man-(1->6)]-beta-D-Man-(1->4)-beta-D-GlcNAc-(1->4)-beta-D-GlcNAc\}-Asn residue; N(4)-\{beta-D-GlcNAc-(1->2)-alpha-D-Man-(1->3)-[beta-D-GlcNAc-(1->2)-alpha-D-Man-(1->6)]-beta-D-Man-(1->4)-beta-D-GlcNAcl-(1->4)-beta-D-GlcNAc\}-Asn residue; N,N'-diacetylchitobiosyldiphosphodolichol; N-\{alpha-Glc-(1->3)-alpha-Glc-(1->3)-alpha-Man-(1->2)-alpha-Man-(1->2)-alpha-Man-(1->3)-[alpha-Man-(1->2)-alpha-Man-(1->3)-[alpha-Man-(1->2)-alpha-Man-(1->6)]-alpha-Man-(1->6)]-beta-Man-(1->4)-beta-GlcNAc-(1->4)-beta-GlcNAc\}-L-Asn residue; N-\{alpha-Glc-(1->3)-alpha-Man-(1->2)-alpha-Man-(1->2)-alpha-Man-(1->3)-[alpha-Man-(1->2)-alpha-Man-(1->3)-[alpha-Man-(1->2)-alpha-Man-(1->6)]-alpha-Man-(1->6)]-beta-Man-(1->4)-beta-GlcNAc-(1->4)-beta-GlcNAc\}-L-Asn residue; N-\{alpha-Man-(1->3)-[alpha-Man-(1->3)-[alpha-Man-(1->6)]-alpha-Man-(1->6)]-beta-Man-(1->4)-beta-GlcNAc-(1->4)-beta-GlcNac\}-L-Asn residue; N-acetyl-D-glucosaminyldiphosphodolichol; UDP; UDP-D-galactose; UDP-D-glucose; UDP-N-acetyl-alpha-D-glucosamine; UDP-alpha-D-galactose; UDPglucose; alpha-D-Glcp-(1->3)-alpha-D-Manp-(1->2)-alpha-D-Manp-(1->2)-alpha-D-Manp-(1->3)-[alpha-D-Manp-(1->2)-alpha-D-Manp-(1->3)-[alpha-D-Manp-(1->2)-alpha-D-Manp-(1->6)]-alpha-D-Manp-(1->6)]-beta-D-Manp-(1->4)-beta-D-GlcpNAc-(1->4)-alpha-D-GlcpNAc; alpha-D-Man-(1->3)-[alpha-D-Man-(1->6)]-beta-D-Man-(1->4)-beta-D-GlcNAc-(1->4)-2-alpha-D-GlcNAc(PP-Dol); alpha-D-mannosyl-beta-D-mannosyldiacetylchitobiosyldiphosphodolichol; alpha-Man-(1->2)-alpha-Man-(1->2)-alpha-Man-(1->3)-[alpha-Man-(1->2)-alpha-Man-(1->3)-[alpha-Man-(1->2)-alpha-Man-(1->6)]-alpha-Man-(1->6)]-beta-Man-(1->4)-beta-GlcNAc-(1->4)-alpha-GlcNAc(PP-Dol); alpha-Man-(1->2)-alpha-Man-(1->2)-alpha-Man-(1->3)-[alpha-Man-(1->2)-alpha-Man-(1->3)-alpha-Man-(1->6)]-beta-Man-(1->4)-beta-GlcNAc-(1->4)-alpha-GlcNAc(PP-Dol); alpha-Man-(1->2)-alpha-Man-(1->2)-alpha-Man-(1->3)-[alpha-Man-(1->6)-[alpha-Man-(1->2)-alpha-Man-(1->3)]-alpha-Man-(1->6)]-beta-Man-(1->4)-beta-GlcNAc-(1->4)-alpha-GlcNAc(PP-Dol); beta-D-mannosyldiacetylchitobiosyldiphosphodolichol; cytidine 5'-monophosphate; dolichol; dolichyl D-mannosyl phosphate; dolichyl beta-D-glucosyl phosphate; dolichyl diphosphate; dolichyl phosphate; glycan G00008; glycan G10595; glycan G10599; uridine 5'-monophosphate; zinc protoporphyrin
These relations were computed from reaction records, so a cited paper may support only one of the underlying steps.

Relations between its molecules:
ALG1 catalyses a step that precedes the step catalysed by ALG11, ALG13, ALG14; ALG2 [PMID 10704531, 12684507, 14709599, 14973778, 14973782].
ALG10 catalyses a step that precedes the step catalysed by ALG12, ALG3, ALG5, ALG6, ALG8, ALG9, DOLK, DPAGT1, STT3B; DAD1 [PMID 9597543, 11470266, 14514716, 15710750, 16317064, 19835842 and 4 more].
ALG11 catalyses a step that precedes the step catalysed by ALG1, ALG2, ALG3.
ALG12 catalyses a step that precedes the step catalysed by ALG10, ALG3, ALG5, ALG6, ALG8, DOLK, DPAGT1; ALG9 [PMID 11983712, 12030331, 15148656, 15945070, 16859551].
Each of ALG13, ALG14 catalyses a step that precedes the step catalysed by ALG1 [PMID 10704531, 14709599, 14973778, 14973782, 16100110, 20679665]; ALG5, B4GALT3, DPAGT1, MGAT1, MGAT2, MGAT3, MGAT4B, MGAT4C, MGAT5.
ALG2 catalyses a step that precedes the step catalysed by ALG11 [PMID 11278778, 12684507, 16878994, 19282279, 20080937, 22213132]; ALG1.
ALG3 catalyses a step that precedes the step catalysed by ALG10, ALG11, ALG12, ALG5, ALG6, ALG8, DOLK, DPAGT1; ALG9 [PMID 12030331, 12200473, 15148656, 15840742, 15945070, 16859551].
ALG5 catalyses a step that precedes the step catalysed by ALG10, ALG12, ALG13, ALG14, ALG3, ALG6, ALG8, ALG9, B4GALT3, DOLK, DPAGT1, GANAB, MGAT1, MGAT2, MGAT3, MGAT4B, MGAT4C, MGAT5, MOGS.
ALG6 catalyses a step that precedes the step catalysed by ALG10 [PMID 10359825]; ALG12, ALG3, ALG5, ALG9, DOLK, DPAGT1; ALG8 [PMID 10359825, 12480927, 15235028, 16007612].
ALG8 catalyses a step that precedes the step catalysed by ALG10 [PMID 9597543, 15235028, 15710750, 16007612]; ALG12, ALG3, ALG5, ALG6, ALG9, DOLK, DPAGT1.
ALG9 catalyses a step that precedes the step catalysed by ALG10, ALG3, ALG5, ALG8, DOLK, DPAGT1; ALG12 [PMID 11983712, 12030331, 12217961, 15148656, 15945070, 16859551]; ALG6 [PMID 10359825, 10914684, 10924277, 12030331, 15148656, 15945070 and 3 more].
B4GALT3 catalyses a step that precedes the step catalysed by ALG13, ALG14, ALG5, FUT8, MGAT1, MGAT2, MGAT3, MGAT4B, MGAT4C, MGAT5; ST6GAL1 [PMID 4723915, 9405390].
DAD1 catalyses a step that precedes the step catalysed by ALG10; DOLPP1 [PMID 12137737]; MOGS [PMID 8413235, 9367678].
DOLK catalyses a step that precedes the step catalysed by ALG10, ALG12, ALG3, ALG6, ALG8, ALG9; ALG5 [PMID 10359825, 12213788, 17273964]; DPAGT1 [PMID 9451016, 12213788, 12872255, 17273964, 22492991, 22742743].
DOLPP1 catalyses a step that precedes the step catalysed by ALG10, ALG12, ALG3, ALG6, ALG8, ALG9, DOLK; ALG5 [PMID 6243292, 10359825]; DPAGT1 [PMID 6243292, 9451016, 12872255, 22492991, 22742743].
DPAGT1 catalyses a step that precedes the step catalysed by ALG10, ALG12, ALG3, ALG5, ALG6, ALG8, ALG9, DOLK, MGAT1, MGAT2, MGAT3, MGAT4B, MGAT4C, MGAT5; ALG13, ALG14 [PMID 9451016, 12872255, 16100110, 22742743, 23404334].
FUT8 catalyses a step that precedes the step catalysed by B4GALT3, MGAT2, MGAT3, MGAT4B.
GANAB catalyses a step that precedes the step catalysed by ALG5, MAN1B1, MOGS.
MAN1B1 catalyses a step that precedes the step catalysed by GANAB, MAN2A2, MGAT1.
MAN2A2 catalyses a step that precedes the step catalysed by MAN1B1, MGAT1; MGAT2 [PMID 7635144, 8524845, 8808595, 11228641, 12417412, 16754854 and 3 more].
MGAT1 catalyses a step that precedes the step catalysed by ALG13, ALG14, ALG5, B4GALT3, DPAGT1, MAN1B1, MGAT2, MGAT3, MGAT4B, MGAT4C, MGAT5; MAN2A2 [PMID 1702225, 1827260, 8524845, 16754854, 17466984].
MGAT2 catalyses a step that precedes the step catalysed by ALG13, ALG14, ALG5, B4GALT3, DPAGT1, FUT8, MAN2A2, MGAT1, MGAT4B, MGAT4C, MGAT5; MGAT3 [PMID 12621063].
MGAT3 catalyses a step that precedes the step catalysed by ALG13, ALG14, ALG5, B4GALT3, DPAGT1, FUT8, MGAT1, MGAT2, MGAT4B, MGAT4C, MGAT5.
MGAT4B catalyses a step that precedes the step catalysed by ALG13, ALG14, ALG5, B4GALT3, DPAGT1, FUT8, MGAT1, MGAT2, MGAT3, MGAT4C, MGAT5.
MGAT4C catalyses a step that precedes the step catalysed by ALG13, ALG14, ALG5, B4GALT3, DPAGT1, MGAT1, MGAT2, MGAT3, MGAT4B, MGAT5.
MGAT5 catalyses a step that precedes the step catalysed by ALG13, ALG14, ALG5, B4GALT3, DPAGT1, MGAT1, MGAT2, MGAT3, MGAT4B, MGAT4C.
MOGS catalyses a step that precedes the step catalysed by ALG5, DAD1, GANAB, STT3B.
ST6GAL1 catalyses a step that precedes the step catalysed by B4GALT3.
STT3B catalyses a step that precedes the step catalysed by ALG10, DOLPP1, MOGS.
Each of G00007, alpha-Man-(1->2)-alpha-Man-(1->2)-alpha-Man-(1->3)-[alpha-Man-(1->2)-alpha-Man-(1->3)-[alpha-Man-(1->2)-alpha-Man-(1->6)]-alpha-Man-(1->6)]-beta-Man-(1->4)-beta-GlcNAc-(1->4)-alpha-GlcNAc(PP-Dol) is consumed under control of ALG6, ALG9.
Each of G10595, glycan G10595 is consumed under control of ALG3, ALG9.
Each of G10597, G10596, alpha-Man-(1->2)-alpha-Man-(1->2)-alpha-Man-(1->3)-[alpha-Man-(1->2)-alpha-Man-(1->3)-alpha-Man-(1->6)]-beta-Man-(1->4)-beta-GlcNAc-(1->4)-alpha-GlcNAc(PP-Dol), alpha-Man-(1->2)-alpha-Man-(1->2)-alpha-Man-(1->3)-[alpha-Man-(1->6)-[alpha-Man-(1->2)-alpha-Man-(1->3)]-alpha-Man-(1->6)]-beta-Man-(1->4)-beta-GlcNAc-(1->4)-alpha-GlcNAc(PP-Dol) is consumed under control of ALG12, ALG9.
Each of G00006, (alpha-D-mannosyl)4-beta-D-mannosyldiacetylchitobiosyldiphosphodolichol is consumed under control of ALG11, ALG3.
Each of G00008, glycan G00008 is consumed under control of ALG10, DAD1, STT3B.
Each of G10599, glycan G10599 is consumed under control of ALG10, ALG8.
Each of CMP, (3S)-citryl-CoA, CMP-N-acetyl-beta-neuraminic acid, cytidine 5'-monophosphate is consumed under control of ST6GAL1.
Each of UDP-D-glucose, UDPglucose is consumed under control of ALG5.
Each of UDP-D-galactose, UDP-alpha-D-galactose is consumed under control of B4GALT3.
Each of G00015, N(4)-\{beta-D-GlcNAc-(1->2)-alpha-D-Man-(1->3)-[beta-D-GlcNAc-(1->2)-alpha-D-Man-(1->6)]-beta-D-Man-(1->4)-beta-D-GlcNAcl-(1->4)-beta-D-GlcNAc\}-Asn residue is consumed under control of FUT8, MGAT2, MGAT3, MGAT4B.
Glucose is consumed under control of GANAB, MOGS.
Mannose is consumed under control of MAN1B1, MAN2A2.
N,N'-diacetylchitobiosyldiphosphodolichol is consumed under control of ALG1, ALG13, ALG14.
N(4)-\{beta-D-GlcNAc-(1->2)-[beta-D-GlcNAc-(1->4)]-alpha-D-Man-(1->3)-[beta-D-GlcNAc-(1->2)-alpha-D-Man-(1->6)]-beta-D-Man-(1->4)-beta-D-GlcNAc-(1->4)-beta-D-GlcNAc\}-L-Asn residue is consumed under control of MGAT4B, MGAT5.
N(4)-\{beta-D-GlcNAc-(1->2)-[beta-D-GlcNAc-(1->4)]-alpha-D-Man-(1->3)-[beta-D-GlcNAc-(1->2)-[beta-D-GlcNAc-(1->6)]-alpha-D-Man-(1->6)]-beta-D-Man-(1->4)-beta-D-GlcNAc-(1->4)-beta-D-GlcNAc\}-L-Asn residue is consumed under control of MGAT4C, MGAT5.
N(4)-\{beta-D-GlcNAc-(1->2)-[beta-D-GlcNAc-(1->4)]-alpha-D-Man-(1->3)-[beta-D-GlcNAc-(1->2)-[beta-D-GlcNAc-(1->4)]-[beta-D-GlcNAc-(1->6)]-alpha-D-Man-(1->6)]-beta-D-Man-(1->4)-beta-D-GlcNAc-(1->4)-beta-D-GlcNAc\}-L-Asn residue is consumed under control of MGAT4C.
alpha-D-Glcp-(1->3)-alpha-D-Manp-(1->2)-alpha-D-Manp-(1->2)-alpha-D-Manp-(1->3)-[alpha-D-Manp-(1->2)-alpha-D-Manp-(1->3)-[alpha-D-Manp-(1->2)-alpha-D-Manp-(1->6)]-alpha-D-Manp-(1->6)]-beta-D-Manp-(1->4)-beta-D-GlcpNAc-(1->4)-alpha-D-GlcpNAc is consumed under control of ALG6, ALG8.
13,14-dihydro-15-oxo-prostaglandin E2 is consumed under control of GANAB, MAN1B1.
dolichyl diphosphate is consumed under control of DAD1, STT3B; DOLPP1 [PMID 6243292, 12137737].
dolichyl D-mannosyl phosphate is consumed under control of ALG12, ALG3, ALG9.
dolichyl beta-D-glucosyl phosphate is consumed under control of ALG10 [PMID 9597543, 15710750]; ALG5; ALG6 [PMID 10359825, 10914684, 10924277, 16007612, 23430515]; ALG8 [PMID 12480927, 15235028, 16007612].
GDP-alpha-D-mannose is consumed under control of ALG1, ALG11, ALG2.
dolichol is consumed under control of DOLK [PMID 12213788, 17273964, 22242004].
dolichyl phosphate is consumed under control of ALG10, ALG12, ALG3, ALG5, ALG6, ALG8, ALG9, DOLK, DPAGT1.
UDP-N-acetyl-alpha-D-glucosamine is consumed under control of ALG13, ALG14, DPAGT1, MGAT1, MGAT2, MGAT3, MGAT4B, MGAT4C, MGAT5.
uridine 5'-monophosphate is consumed under control of DPAGT1.
GDP-L-fucose is consumed under control of FUT8.
Each of CDP, CTP is consumed under control of DOLK.
UDP is consumed under control of ALG13, ALG14, ALG5, B4GALT3, MGAT1, MGAT2, MGAT3, MGAT4B, MGAT4C, MGAT5.
7-methylguanosine 5'-phosphate(1+) is consumed under control of B4GALT3, ST6GAL1.
N-acetyl-D-glucosaminyldiphosphodolichol is consumed under control of ALG13, ALG14 [PMID 16100110, 23404334]; DPAGT1.
beta-D-mannosyldiacetylchitobiosyldiphosphodolichol is consumed under control of ALG1; ALG2 [PMID 12684507].
7-N,N-Dimethylamino-1,2,3,4,5-pentathiocyclooctane is consumed under control of MGAT3.
(2,3,3-trimethyl-5-oxocyclopent-3-enyl)acetyl-CoA is consumed under control of DAD1, MOGS, STT3B.
alpha-D-mannosyl-beta-D-mannosyldiacetylchitobiosyldiphosphodolichol is consumed under control of ALG2.
zinc protoporphyrin is consumed under control of ALG11.
N(4)-\{N-acetyl-beta-D-glucosaminyl-(1->2)-alpha-D-mannosyl-(1->3)-[N-acetyl-beta-D-glucosaminyl-(1->2)-alpha-D-mannosyl-(1->6)]-beta-D-mannosyl-(1->4)-N-acetyl-beta-D-glucosaminyl-(1->4)-[alpha-L-fucosyl-(1->6)]-N-acetyl-beta-D-glucosaminyl\}-L-asparagine is consumed under control of B4GALT3, FUT8.
alpha-D-Man-(1->3)-[alpha-D-Man-(1->6)]-beta-D-Man-(1->4)-beta-D-GlcNAc-(1->4)-2-alpha-D-GlcNAc(PP-Dol) is consumed under control of ALG11 [PMID 11278778, 20080937, 22213132]; ALG2.
N-\{alpha-Glc-(1->3)-alpha-Man-(1->2)-alpha-Man-(1->2)-alpha-Man-(1->3)-[alpha-Man-(1->2)-alpha-Man-(1->3)-[alpha-Man-(1->2)-alpha-Man-(1->6)]-alpha-Man-(1->6)]-beta-Man-(1->4)-beta-GlcNAc-(1->4)-beta-GlcNAc\}-L-Asn residue is consumed under control of GANAB.
N-\{alpha-Glc-(1->3)-alpha-Glc-(1->3)-alpha-Man-(1->2)-alpha-Man-(1->2)-alpha-Man-(1->3)-[alpha-Man-(1->2)-alpha-Man-(1->3)-[alpha-Man-(1->2)-alpha-Man-(1->6)]-alpha-Man-(1->6)]-beta-Man-(1->4)-beta-GlcNAc-(1->4)-beta-GlcNAc\}-L-Asn residue is consumed under control of GANAB [PMID 10929008]; MOGS.
N-\{alpha-Man-(1->3)-[alpha-Man-(1->3)-[alpha-Man-(1->6)]-alpha-Man-(1->6)]-beta-Man-(1->4)-beta-GlcNAc-(1->4)-beta-GlcNac\}-L-Asn residue is consumed under control of MAN1B1; MGAT1 [PMID 1702225, 1827260].
N(4)-\{beta-D-GlcNAc-(1->2)-alpha-D-Man-(1->3)-[alpha-D-Man-(1->6)]-beta-D-Man-(1->4)-beta-D-GlcNAc-(1->4)-beta-D-GlcNAc\}-Asn residue is consumed under control of MAN2A2; MGAT2 [PMID 7635144, 8808595, 11228641, 12417412, 20684000, 22105986].
N(4)-\{beta-D-GlcNAc-(1->2)-alpha-D-Man-(1->3)-[alpha-D-Man-(1->3)-[alpha-D-Man-(1->6)]-alpha-D-Man-(1->6)]-beta-D-Man-(1->4)-beta-D-GlcNAc-(1->4)-beta-D-GlcNAc\}-Asn residue is consumed under control of MAN2A2 [PMID 8524845, 16754854, 17466984]; MGAT1.
Each of G00007, alpha-Man-(1->2)-alpha-Man-(1->2)-alpha-Man-(1->3)-[alpha-Man-(1->2)-alpha-Man-(1->3)-[alpha-Man-(1->2)-alpha-Man-(1->6)]-alpha-Man-(1->6)]-beta-Man-(1->4)-beta-GlcNAc-(1->4)-alpha-GlcNAc(PP-Dol) is used to produce G10597, alpha-D-Glcp-(1->3)-alpha-D-Manp-(1->2)-alpha-D-Manp-(1->2)-alpha-D-Manp-(1->3)-[alpha-D-Manp-(1->2)-alpha-D-Manp-(1->3)-[alpha-D-Manp-(1->2)-alpha-D-Manp-(1->6)]-alpha-D-Manp-(1->6)]-beta-D-Manp-(1->4)-beta-D-GlcpNAc-(1->4)-alpha-D-GlcpNAc, alpha-Man-(1->2)-alpha-Man-(1->2)-alpha-Man-(1->3)-[alpha-Man-(1->6)-[alpha-Man-(1->2)-alpha-Man-(1->3)]-alpha-Man-(1->6)]-beta-Man-(1->4)-beta-GlcNAc-(1->4)-alpha-GlcNAc(PP-Dol), dolichyl D-mannosyl phosphate, dolichyl phosphate.
Each of G10595, glycan G10595 is used to produce (alpha-D-mannosyl)4-beta-D-mannosyldiacetylchitobiosyldiphosphodolichol, G00006, G10596, alpha-Man-(1->2)-alpha-Man-(1->2)-alpha-Man-(1->3)-[alpha-Man-(1->2)-alpha-Man-(1->3)-alpha-Man-(1->6)]-beta-Man-(1->4)-beta-GlcNAc-(1->4)-alpha-GlcNAc(PP-Dol), dolichyl D-mannosyl phosphate, dolichyl phosphate.
Each of G10597, alpha-Man-(1->2)-alpha-Man-(1->2)-alpha-Man-(1->3)-[alpha-Man-(1->6)-[alpha-Man-(1->2)-alpha-Man-(1->3)]-alpha-Man-(1->6)]-beta-Man-(1->4)-beta-GlcNAc-(1->4)-alpha-GlcNAc(PP-Dol) is used to produce G00007, G10596, alpha-Man-(1->2)-alpha-Man-(1->2)-alpha-Man-(1->3)-[alpha-Man-(1->2)-alpha-Man-(1->3)-[alpha-Man-(1->2)-alpha-Man-(1->6)]-alpha-Man-(1->6)]-beta-Man-(1->4)-beta-GlcNAc-(1->4)-alpha-GlcNAc(PP-Dol), alpha-Man-(1->2)-alpha-Man-(1->2)-alpha-Man-(1->3)-[alpha-Man-(1->2)-alpha-Man-(1->3)-alpha-Man-(1->6)]-beta-Man-(1->4)-beta-GlcNAc-(1->4)-alpha-GlcNAc(PP-Dol), dolichyl D-mannosyl phosphate, dolichyl phosphate.
Each of G00006, (alpha-D-mannosyl)4-beta-D-mannosyldiacetylchitobiosyldiphosphodolichol is used to produce G10595, GDP-alpha-D-mannose, dolichyl phosphate, glycan G10595, zinc protoporphyrin.
Each of G00008, glycan G00008 is used to produce (2,3,3-trimethyl-5-oxocyclopent-3-enyl)acetyl-CoA, G10599, dolichyl beta-D-glucosyl phosphate, dolichyl diphosphate, glycan G10599.
Each of G10596, alpha-Man-(1->2)-alpha-Man-(1->2)-alpha-Man-(1->3)-[alpha-Man-(1->2)-alpha-Man-(1->3)-alpha-Man-(1->6)]-beta-Man-(1->4)-beta-GlcNAc-(1->4)-alpha-GlcNAc(PP-Dol) is used to produce G10595, G10597, alpha-Man-(1->2)-alpha-Man-(1->2)-alpha-Man-(1->3)-[alpha-Man-(1->6)-[alpha-Man-(1->2)-alpha-Man-(1->3)]-alpha-Man-(1->6)]-beta-Man-(1->4)-beta-GlcNAc-(1->4)-alpha-GlcNAc(PP-Dol), dolichyl D-mannosyl phosphate, dolichyl phosphate, glycan G10595.
Each of G10599, glycan G10599 is used to produce G00008, alpha-D-Glcp-(1->3)-alpha-D-Manp-(1->2)-alpha-D-Manp-(1->2)-alpha-D-Manp-(1->3)-[alpha-D-Manp-(1->2)-alpha-D-Manp-(1->3)-[alpha-D-Manp-(1->2)-alpha-D-Manp-(1->6)]-alpha-D-Manp-(1->6)]-beta-D-Manp-(1->4)-beta-D-GlcpNAc-(1->4)-alpha-D-GlcpNAc, dolichyl beta-D-glucosyl phosphate, dolichyl phosphate, glycan G00008.
Each of CMP, (3S)-citryl-CoA, cytidine 5'-monophosphate is used to produce 7-methylguanosine 5'-phosphate(1+), CMP-N-acetyl-beta-neuraminic acid.
Each of UDP-D-glucose, UDPglucose is used to produce UDP, dolichyl beta-D-glucosyl phosphate.
Each of UDP-D-galactose, UDP-alpha-D-galactose is used to produce 7-methylguanosine 5'-phosphate(1+), UDP.
Each of G00015, N(4)-\{beta-D-GlcNAc-(1->2)-alpha-D-Man-(1->3)-[beta-D-GlcNAc-(1->2)-alpha-D-Man-(1->6)]-beta-D-Man-(1->4)-beta-D-GlcNAcl-(1->4)-beta-D-GlcNAc\}-Asn residue is used to produce 7-N,N-Dimethylamino-1,2,3,4,5-pentathiocyclooctane, N(4)-\{N-acetyl-beta-D-glucosaminyl-(1->2)-alpha-D-mannosyl-(1->3)-[N-acetyl-beta-D-glucosaminyl-(1->2)-alpha-D-mannosyl-(1->6)]-beta-D-mannosyl-(1->4)-N-acetyl-beta-D-glucosaminyl-(1->4)-[alpha-L-fucosyl-(1->6)]-N-acetyl-beta-D-glucosaminyl\}-L-asparagine, N(4)-\{beta-D-GlcNAc-(1->2)-[beta-D-GlcNAc-(1->4)]-alpha-D-Man-(1->3)-[beta-D-GlcNAc-(1->2)-alpha-D-Man-(1->6)]-beta-D-Man-(1->4)-beta-D-GlcNAc-(1->4)-beta-D-GlcNAc\}-L-Asn residue, N(4)-\{beta-D-GlcNAc-(1->2)-alpha-D-Man-(1->3)-[alpha-D-Man-(1->6)]-beta-D-Man-(1->4)-beta-D-GlcNAc-(1->4)-beta-D-GlcNAc\}-Asn residue, UDP, UDP-N-acetyl-alpha-D-glucosamine.
Glucose is used to produce (2,3,3-trimethyl-5-oxocyclopent-3-enyl)acetyl-CoA, N-\{alpha-Glc-(1->3)-alpha-Glc-(1->3)-alpha-Man-(1->2)-alpha-Man-(1->2)-alpha-Man-(1->3)-[alpha-Man-(1->2)-alpha-Man-(1->3)-[alpha-Man-(1->2)-alpha-Man-(1->6)]-alpha-Man-(1->6)]-beta-Man-(1->4)-beta-GlcNAc-(1->4)-beta-GlcNAc\}-L-Asn residue, N-\{alpha-Glc-(1->3)-alpha-Man-(1->2)-alpha-Man-(1->2)-alpha-Man-(1->3)-[alpha-Man-(1->2)-alpha-Man-(1->3)-[alpha-Man-(1->2)-alpha-Man-(1->6)]-alpha-Man-(1->6)]-beta-Man-(1->4)-beta-GlcNAc-(1->4)-beta-GlcNAc\}-L-Asn residue.
Mannose is used to produce 13,14-dihydro-15-oxo-prostaglandin E2, N(4)-\{beta-D-GlcNAc-(1->2)-alpha-D-Man-(1->3)-[alpha-D-Man-(1->3)-[alpha-D-Man-(1->6)]-alpha-D-Man-(1->6)]-beta-D-Man-(1->4)-beta-D-GlcNAc-(1->4)-beta-D-GlcNAc\}-Asn residue.
N,N'-diacetylchitobiosyldiphosphodolichol is used to produce N-acetyl-D-glucosaminyldiphosphodolichol, UDP-N-acetyl-alpha-D-glucosamine, beta-D-mannosyldiacetylchitobiosyldiphosphodolichol.
N(4)-\{beta-D-GlcNAc-(1->2)-[beta-D-GlcNAc-(1->4)]-alpha-D-Man-(1->3)-[beta-D-GlcNAc-(1->2)-alpha-D-Man-(1->6)]-beta-D-Man-(1->4)-beta-D-GlcNAc-(1->4)-beta-D-GlcNAc\}-L-Asn residue is used to produce G00015, N(4)-\{beta-D-GlcNAc-(1->2)-[beta-D-GlcNAc-(1->4)]-alpha-D-Man-(1->3)-[beta-D-GlcNAc-(1->2)-[beta-D-GlcNAc-(1->6)]-alpha-D-Man-(1->6)]-beta-D-Man-(1->4)-beta-D-GlcNAc-(1->4)-beta-D-GlcNAc\}-L-Asn residue, N(4)-\{beta-D-GlcNAc-(1->2)-alpha-D-Man-(1->3)-[beta-D-GlcNAc-(1->2)-alpha-D-Man-(1->6)]-beta-D-Man-(1->4)-beta-D-GlcNAcl-(1->4)-beta-D-GlcNAc\}-Asn residue, UDP, UDP-N-acetyl-alpha-D-glucosamine.
N(4)-\{beta-D-GlcNAc-(1->2)-[beta-D-GlcNAc-(1->4)]-alpha-D-Man-(1->3)-[beta-D-GlcNAc-(1->2)-[beta-D-GlcNAc-(1->6)]-alpha-D-Man-(1->6)]-beta-D-Man-(1->4)-beta-D-GlcNAc-(1->4)-beta-D-GlcNAc\}-L-Asn residue is used to produce N(4)-\{beta-D-GlcNAc-(1->2)-[beta-D-GlcNAc-(1->4)]-alpha-D-Man-(1->3)-[beta-D-GlcNAc-(1->2)-[beta-D-GlcNAc-(1->4)]-[beta-D-GlcNAc-(1->6)]-alpha-D-Man-(1->6)]-beta-D-Man-(1->4)-beta-D-GlcNAc-(1->4)-beta-D-GlcNAc\}-L-Asn residue, N(4)-\{beta-D-GlcNAc-(1->2)-[beta-D-GlcNAc-(1->4)]-alpha-D-Man-(1->3)-[beta-D-GlcNAc-(1->2)-alpha-D-Man-(1->6)]-beta-D-Man-(1->4)-beta-D-GlcNAc-(1->4)-beta-D-GlcNAc\}-L-Asn residue, UDP, UDP-N-acetyl-alpha-D-glucosamine.
N(4)-\{beta-D-GlcNAc-(1->2)-[beta-D-GlcNAc-(1->4)]-alpha-D-Man-(1->3)-[beta-D-GlcNAc-(1->2)-[beta-D-GlcNAc-(1->4)]-[beta-D-GlcNAc-(1->6)]-alpha-D-Man-(1->6)]-beta-D-Man-(1->4)-beta-D-GlcNAc-(1->4)-beta-D-GlcNAc\}-L-Asn residue is used to produce N(4)-\{beta-D-GlcNAc-(1->2)-[beta-D-GlcNAc-(1->4)]-alpha-D-Man-(1->3)-[beta-D-GlcNAc-(1->2)-[beta-D-GlcNAc-(1->6)]-alpha-D-Man-(1->6)]-beta-D-Man-(1->4)-beta-D-GlcNAc-(1->4)-beta-D-GlcNAc\}-L-Asn residue, UDP-N-acetyl-alpha-D-glucosamine.
alpha-D-Glcp-(1->3)-alpha-D-Manp-(1->2)-alpha-D-Manp-(1->2)-alpha-D-Manp-(1->3)-[alpha-D-Manp-(1->2)-alpha-D-Manp-(1->3)-[alpha-D-Manp-(1->2)-alpha-D-Manp-(1->6)]-alpha-D-Manp-(1->6)]-beta-D-Manp-(1->4)-beta-D-GlcpNAc-(1->4)-alpha-D-GlcpNAc is used to produce G00007, G10599, alpha-Man-(1->2)-alpha-Man-(1->2)-alpha-Man-(1->3)-[alpha-Man-(1->2)-alpha-Man-(1->3)-[alpha-Man-(1->2)-alpha-Man-(1->6)]-alpha-Man-(1->6)]-beta-Man-(1->4)-beta-GlcNAc-(1->4)-alpha-GlcNAc(PP-Dol), dolichyl beta-D-glucosyl phosphate, dolichyl phosphate, glycan G10599.
13,14-dihydro-15-oxo-prostaglandin E2 is used to produce Mannose, N-\{alpha-Glc-(1->3)-alpha-Man-(1->2)-alpha-Man-(1->2)-alpha-Man-(1->3)-[alpha-Man-(1->2)-alpha-Man-(1->3)-[alpha-Man-(1->2)-alpha-Man-(1->6)]-alpha-Man-(1->6)]-beta-Man-(1->4)-beta-GlcNAc-(1->4)-beta-GlcNAc\}-L-Asn residue, N-\{alpha-Man-(1->3)-[alpha-Man-(1->3)-[alpha-Man-(1->6)]-alpha-Man-(1->6)]-beta-Man-(1->4)-beta-GlcNAc-(1->4)-beta-GlcNac\}-L-Asn residue.
dolichyl diphosphate is used to produce G00008, dolichyl phosphate, glycan G00008.
dolichyl D-mannosyl phosphate is used to produce G00007, G10595, G10596, G10597, alpha-Man-(1->2)-alpha-Man-(1->2)-alpha-Man-(1->3)-[alpha-Man-(1->2)-alpha-Man-(1->3)-[alpha-Man-(1->2)-alpha-Man-(1->6)]-alpha-Man-(1->6)]-beta-Man-(1->4)-beta-GlcNAc-(1->4)-alpha-GlcNAc(PP-Dol), alpha-Man-(1->2)-alpha-Man-(1->2)-alpha-Man-(1->3)-[alpha-Man-(1->2)-alpha-Man-(1->3)-alpha-Man-(1->6)]-beta-Man-(1->4)-beta-GlcNAc-(1->4)-alpha-GlcNAc(PP-Dol), alpha-Man-(1->2)-alpha-Man-(1->2)-alpha-Man-(1->3)-[alpha-Man-(1->6)-[alpha-Man-(1->2)-alpha-Man-(1->3)]-alpha-Man-(1->6)]-beta-Man-(1->4)-beta-GlcNAc-(1->4)-alpha-GlcNAc(PP-Dol), dolichyl phosphate, glycan G10595.
dolichyl beta-D-glucosyl phosphate is used to produce G00008, G10599, UDP-D-glucose, UDPglucose, alpha-D-Glcp-(1->3)-alpha-D-Manp-(1->2)-alpha-D-Manp-(1->2)-alpha-D-Manp-(1->3)-[alpha-D-Manp-(1->2)-alpha-D-Manp-(1->3)-[alpha-D-Manp-(1->2)-alpha-D-Manp-(1->6)]-alpha-D-Manp-(1->6)]-beta-D-Manp-(1->4)-beta-D-GlcpNAc-(1->4)-alpha-D-GlcpNAc, dolichyl phosphate, glycan G00008, glycan G10599.
GDP-alpha-D-mannose is used to produce (alpha-D-mannosyl)4-beta-D-mannosyldiacetylchitobiosyldiphosphodolichol, G00006, alpha-D-Man-(1->3)-[alpha-D-Man-(1->6)]-beta-D-Man-(1->4)-beta-D-GlcNAc-(1->4)-2-alpha-D-GlcNAc(PP-Dol), alpha-D-mannosyl-beta-D-mannosyldiacetylchitobiosyldiphosphodolichol, beta-D-mannosyldiacetylchitobiosyldiphosphodolichol, zinc protoporphyrin.
Each of dolichol, CTP is used to produce CDP, dolichyl phosphate.
dolichyl phosphate is used to produce (alpha-D-mannosyl)4-beta-D-mannosyldiacetylchitobiosyldiphosphodolichol, CTP, G00006, G00007, G10595, G10596, G10597, G10599, N-acetyl-D-glucosaminyldiphosphodolichol, UDP, alpha-D-Glcp-(1->3)-alpha-D-Manp-(1->2)-alpha-D-Manp-(1->2)-alpha-D-Manp-(1->3)-[alpha-D-Manp-(1->2)-alpha-D-Manp-(1->3)-[alpha-D-Manp-(1->2)-alpha-D-Manp-(1->6)]-alpha-D-Manp-(1->6)]-beta-D-Manp-(1->4)-beta-D-GlcpNAc-(1->4)-alpha-D-GlcpNAc, alpha-Man-(1->2)-alpha-Man-(1->2)-alpha-Man-(1->3)-[alpha-Man-(1->2)-alpha-Man-(1->3)-[alpha-Man-(1->2)-alpha-Man-(1->6)]-alpha-Man-(1->6)]-beta-Man-(1->4)-beta-GlcNAc-(1->4)-alpha-GlcNAc(PP-Dol), alpha-Man-(1->2)-alpha-Man-(1->2)-alpha-Man-(1->3)-[alpha-Man-(1->2)-alpha-Man-(1->3)-alpha-Man-(1->6)]-beta-Man-(1->4)-beta-GlcNAc-(1->4)-alpha-GlcNAc(PP-Dol), alpha-Man-(1->2)-alpha-Man-(1->2)-alpha-Man-(1->3)-[alpha-Man-(1->6)-[alpha-Man-(1->2)-alpha-Man-(1->3)]-alpha-Man-(1->6)]-beta-Man-(1->4)-beta-GlcNAc-(1->4)-alpha-GlcNAc(PP-Dol), dolichol, dolichyl D-mannosyl phosphate, dolichyl beta-D-glucosyl phosphate, glycan G10595, glycan G10599, uridine 5'-monophosphate.
UDP-N-acetyl-alpha-D-glucosamine is used to produce 7-N,N-Dimethylamino-1,2,3,4,5-pentathiocyclooctane, G00015, N(4)-\{beta-D-GlcNAc-(1->2)-[beta-D-GlcNAc-(1->4)]-alpha-D-Man-(1->3)-[beta-D-GlcNAc-(1->2)-[beta-D-GlcNAc-(1->4)]-[beta-D-GlcNAc-(1->6)]-alpha-D-Man-(1->6)]-beta-D-Man-(1->4)-beta-D-GlcNAc-(1->4)-beta-D-GlcNAc\}-L-Asn residue, N(4)-\{beta-D-GlcNAc-(1->2)-[beta-D-GlcNAc-(1->4)]-alpha-D-Man-(1->3)-[beta-D-GlcNAc-(1->2)-[beta-D-GlcNAc-(1->6)]-alpha-D-Man-(1->6)]-beta-D-Man-(1->4)-beta-D-GlcNAc-(1->4)-beta-D-GlcNAc\}-L-Asn residue, N(4)-\{beta-D-GlcNAc-(1->2)-[beta-D-GlcNAc-(1->4)]-alpha-D-Man-(1->3)-[beta-D-GlcNAc-(1->2)-alpha-D-Man-(1->6)]-beta-D-Man-(1->4)-beta-D-GlcNAc-(1->4)-beta-D-GlcNAc\}-L-Asn residue, N(4)-\{beta-D-GlcNAc-(1->2)-alpha-D-Man-(1->3)-[alpha-D-Man-(1->3)-[alpha-D-Man-(1->6)]-alpha-D-Man-(1->6)]-beta-D-Man-(1->4)-beta-D-GlcNAc-(1->4)-beta-D-GlcNAc\}-Asn residue, N(4)-\{beta-D-GlcNAc-(1->2)-alpha-D-Man-(1->3)-[beta-D-GlcNAc-(1->2)-alpha-D-Man-(1->6)]-beta-D-Man-(1->4)-beta-D-GlcNAcl-(1->4)-beta-D-GlcNAc\}-Asn residue, N,N'-diacetylchitobiosyldiphosphodolichol, N-acetyl-D-glucosaminyldiphosphodolichol, UDP, uridine 5'-monophosphate.